L-histidine biosynthesis in Frankia alni (strain DSM 45986 / CECT 9034 / ACN14a)

Class: Amino-acid biosynthesis

Sub-pathway: L-histidine from 5-phospho-alpha-D-ribose 1-diphosphate
Step 3 of 9: Phosphoribosyl-AMP cyclohydrolase, gene hisI (FRAAL4973), UniProt Q0RFX5, EC 3.5.4.19
  1-(5-phospho-beta-D-ribosyl)-5'-AMP + H2O = 1-(5-phospho-beta-D-ribosyl)-5-[(5-phospho-beta-D-ribosylamino)methylideneamino]imidazole-4-carboxamide [RHEA:20049]
  Cofactors: Mg(2+), Zn(2+)
  Location: Cytoplasm
  Evidence for the pathway: by sequence model
Step 4 of 9: 1-(5-phosphoribosyl)-5-[(5-phosphoribosylamino)methylideneamino] imidazole-4-carboxamide isomerase, gene hisA (FRAAL4977), UniProt Q0RFX1, EC 5.3.1.16
  1-(5-phospho-beta-D-ribosyl)-5-[(5-phospho-beta-D-ribosylamino)methylideneamino]imidazole-4-carboxamide = 5-[(5-phospho-1-deoxy-D-ribulos-1-ylimino)methylamino]-1-(5-phospho-beta-D-ribosyl)imidazole-4-carboxamide [RHEA:15469]
  Location: Cytoplasm
  Evidence for the pathway: by sequence model
